# EXOC3
Organism: Homo sapiens
Identifier: O60645
Protein name: Exocyst complex component 3

Regulation collected from pathway and interaction resources:
Binding partners, no direction known: EXOC2 [HINT, HPRD; PMID 14525976, 33961781]; EXOC4 [HINT, InnateDB; PMID 17018283, 33961781]

Intercellular roles and location: intracellular